# Shikimate dehydrogenase (NADP(+)) (gene AROE, UniProt Q1J5M4, HMDBP12906); also called SDH

Organism: Streptococcus pyogenes MGAS10750
EC: 1.1.1.25
Specific function: Involved in the biosynthesis of the chorismate, which leads to the biosynthesis of aromatic amino acids. Catalyzes the reversible NADPH linked reduction of 3-dehydroshikimate (DHSA) to yield shikimate (SA).
Domains: Shikimate_dh_N (PF08501), SDH_C (PF18317)

## Associated metabolites
D-Erythrose

## Pathways
Biosynthesis of amino acids (map01230); Biosynthesis of secondary metabolites (map01110); chorismate biosynthesis; Phenylalanine, tyrosine and tryptophan biosynthesis (map00400)

## Gene Ontology
Biological process: cellular amino acid biosynthetic process; aromatic amino acid family biosynthetic process; chorismate biosynthetic process; shikimate metabolic process
Molecular function: NADP binding; shikimate 3-dehydrogenase (NADP+) activity

## References
PMID 16636287